MNXR206215: reaction in the MetaNetX namespace

Reaction: 2-Linoleoylglycerophosphocholine (MNXM1560697) + R total 2 position (MNXM1563867) = Phosphatidylcholine (MNXM1564056) + H2O (WATER)
Not balanced or not checked.
Compounds:
- 2-Linoleoylglycerophosphocholine (MNXM1560697; vmhM:pchol2linl_hs), C27H53NO7P, charge 1, SMILES CCCCCCC=CCC=CCCCCCCCC(=O)OC(CO)COP(=O)(O)OCC[N+](C)(C)C
- R total 2 position (MNXM1563867; vmhM:Rtotal2), CO2*, charge -1, SMILES [*]C(=O)[O-]
- Phosphatidylcholine (MNXM1564056; vmhM:pchol_hs), C10H18NO8P*2, charge 0, SMILES [*]C(=O)OCC(COP(=O)([O-])OCC[N+](C)(C)C)OC([*])=O
- H2O (WATER; mnx:WATER), H2O, charge 0, SMILES [H]O[H]

The same reaction in each source database:
- VMH PCHOL2LINL_HSPLA2: Water + Phosphatidylcholine => h + R total 2 position + 2-Linoleoylglycerophosphocholine
